Relations of Homo sapiens LINC00327 in Comparative Toxicogenomics Database, through Pathway Commons

LINC00327 is affected by bisphenol A [PMID 31601247]; fulvestrant [PMID 31601247]; sunitinib [PMID 31533062]; valproic acid [PMID 23179753].